Relations of Homo sapiens ZNF615 in Comparative Toxicogenomics Database, through Pathway Commons
Gene-to-gene relations here were derived automatically, often by joining two papers through a shared chemical. They need not mean that one gene acts on the other.

ZNF615 has its expression controlled by PPARA [PMID 19710929].
ZNF615 has its state changed by AQP7 [PMID 11972053, 32406909]; AQP9 [PMID 11972053, 19341753, 32406909]; AS3MT [PMID 28537708, 32406909]; CTSL [PMID 23968587, 32406909]; GSTO1 [PMID 16930657, 32406909]; PNP [PMID 12928150, 19248796, 32406909]; SLCO1B1 [PMID 16479312, 32406909].
ZNF615 is affected by 2-palmitoylglycerol [PMID 37199045]; 4,4'-sulfonyldiphenol [PMID 31601247]; CGP 52608 [PMID 28238834]; N(alpha)-methyl-L-tryptophan [PMID 31054353]; Resveratrol [PMID 23557933]; arsenite(3-) [PMID 32406909]; benzene [PMID 19162166]; benzo[a]pyrene [PMID 27901495]; butanal [PMID 26079696]; cadmium atom [PMID 35301059]; dicrotophos [PMID 28302478]; methyl methanesulfonate [PMID 23649840]; perfluorohexanesulfonic acid [PMID 25812627]; perfluorononanoic acid [PMID 25812627]; perfluorooctane-1-sulfonic acid [PMID 25812627]; perfluorooctanoic acid [PMID 25812627]; pirinixic acid [PMID 19710929]; temozolomide [PMID 31758290]; urethane [PMID 28818685].
ZNF615 is in a complex with G3BP1; RORA.